# Ondansetron (JAN/USP/INN)
KEGG drug D00456
Also called: Zofran ODT (TN)

[Properties]
Formula: C18H19N3O
Exact mass: 293.1528
Mol weight: 293.36

[Efficacy]
Anti-emetic, Serotonin 5-HT3 receptor antagonist

[Pathways of the targets]
Serotonergic synapse (hsa04726)

[Metabolism]
Enzyme: CYP1A2, CYP3A4, CYP2D6

[Class]
Gastrointestinal agent
DG01489  5-HT3-receptor antagonist
DG01762  Antiemetic
Metabolizing enzyme substrate
DG01892  CYP1A2 substrate
DG01644  CYP2D6 substrate
DG01633  CYP3A/CYP3A4 substrate
DG02913  CYP3A4 substrate

[Products]
ONDANSETRON (A-S Medication Solutions), ONDANSETRON (A-S Medication Solutions), ONDANSETRON (A-S Medication Solutions), ONDANSETRON (A-S Medication Solutions), ONDANSETRON (Advanced Rx Pharmacy of Tennessee), ONDANSETRON (Advanced Rx of Tennessee), ONDANSETRON (Advanced Rx of Tennessee), ONDANSETRON (Asclemed USA), ONDANSETRON (Asclemed USA), ONDANSETRON (Aurobindo Pharma Limited), ONDANSETRON (BluePoint Laboratories), ONDANSETRON (Bryant Ranch Prepack), ONDANSETRON (Bryant Ranch Prepack), ONDANSETRON (Bryant Ranch Prepack), ONDANSETRON (Bryant Ranch Prepack), ONDANSETRON (Bryant Ranch Prepack), ONDANSETRON (Cardinal Health 107), ONDANSETRON (Chartwell RX), ONDANSETRON (HF Acquisition Co LLC), ONDANSETRON (HF Acquisition Co LLC), ONDANSETRON (Ipca Laboratories Limited), ONDANSETRON (Lifsa Drugs LLC), ONDANSETRON (NorthStar Rx LLC), ONDANSETRON (Northwind Pharmaceuticals), ONDANSETRON (Northwind Pharmaceuticals), ONDANSETRON (Northwind Pharmaceuticals), ONDANSETRON (NuCare Pharmaceuticals), ONDANSETRON (NuCare Pharmaceuticals), ONDANSETRON (NuCare Pharmaceuticals), ONDANSETRON (NuCare Pharmaceuticals), ONDANSETRON (NuCare Pharmaceuticals), ONDANSETRON (NuCare Pharmaceuticals), ONDANSETRON (NuCare Pharmaceuticals), ONDANSETRON (PD-Rx Pharmaceuticals), ONDANSETRON (PD-Rx Pharmaceuticals), ONDANSETRON (Preferred Pharmaceuticals), ONDANSETRON (Preferred Pharmaceuticals), ONDANSETRON (Preferred Pharmaceuticals), ONDANSETRON (Proficient Rx LP), ONDANSETRON (Proficient Rx LP), ONDANSETRON (Proficient Rx LP), ONDANSETRON (Proficient Rx LP), ONDANSETRON (Proficient Rx LP), ONDANSETRON (Proficient Rx LP), ONDANSETRON (REMEDYREPACK), ONDANSETRON (RedPharm Drug), ONDANSETRON (Redpharm Drug), ONDANSETRON (Redpharm Drug), ONDANSETRON (Rising Pharma Holdings), ONDANSETRON (ST. MARY'S MEDICAL PARK PHARMACY), ONDANSETRON (Sportpharm), ONDANSETRON (St Marys Medical Park Pharmacy), ONDANSETRON (St. Mary's Medical Park Pharmacy)

[Classification]
Anatomical Therapeutic Chemical (ATC) classification > A ALIMENTARY TRACT AND METABOLISM > A04 ANTIEMETICS AND ANTINAUSEANTS > A04A ANTIEMETICS AND ANTINAUSEANTS > A04AA Serotonin (5HT3) antagonists > A04AA01 Ondansetron
USP drug classification > Antiemetics > Emetogenic Therapy Adjuncts > Ondansetron
Drug groups > Gastrointestinal agent > DG01489  5-HT3-receptor antagonist > DG00060  Ondansetron
Drug groups > Gastrointestinal agent > DG01762  Antiemetic > DG00060  Ondansetron
Drug groups > Metabolizing enzyme substrate > DG01892  CYP1A2 substrate > DG00060  Ondansetron
Drug groups > Metabolizing enzyme substrate > DG01644  CYP2D6 substrate > DG00060  Ondansetron
Drug groups > Metabolizing enzyme substrate > DG01633  CYP3A/CYP3A4 substrate > DG02913  CYP3A4 substrate > DG00060  Ondansetron
Target-based classification of drugs > Ion channels > Ligand-gated ion channels > Serotonin > HTR3
Drug metabolizing enzymes and transporters [br08309.html] > Drug metabolizing enzymes

[Comment]
Same as: C07325
ATC code: A04AA01
Chemical structure group: DG00060
Product (DG00060): D00456<US> D00678<JP/US>

[Cross-references]
CAS: 99614-02-5
PubChem: 7847522
ChEBI: 7773
PDB-CCD: S87[PDBj]
LigandBox: D00456
NIKKAJI: J245.610I
